Reaction: NADH + H+ + 1-O-Hexadecyl glycerone phosphate <-> NAD+ + 1-O-Hexadecyl-sn-glycerol 3-phosphate (SABIO-RK)

Cavia porcellus: acylglycerone-phosphate reductase (EC 1.1.1.101).
  - 1-O-Hexadecyl glycerone phosphate + NADH + H+ => 1-O-Hexadecyl-sn-glycerol 3-phosphate + NAD+; rate law Michaelis-Menten; pH 6.5, 37 °C; Vmax 1.383e-07 mol s^-1 g^-1, Km(NADH) 8e-05 M, concentration(1-O-Hexadecyl glycerone phosphate) 0.00017 M
Cavia porcellus: acylglycerone-phosphate reductase (EC 1.1.1.101). Source: Subcellular distribution and properties of acyl/alkyl dihydroxyacetone phosphate reductase in rodent livers (PMID 3954368).
  - 1-O-Hexadecyl glycerone phosphate + NADH + H+ => 1-O-Hexadecyl-sn-glycerol 3-phosphate + NAD+; tissue liver; rate law Michaelis-Menten; pH 6.5, 37 °C; Km(NADH) 0.0008 M, concentration(1-O-Hexadecyl glycerone phosphate) 0.00017 M, Vmax 7.333e-07 mol s^-1 g^-1